An enzyme

Reaction:
  L-ornithine + a 2-oxo carboxylate = L-glutamate 5-semialdehyde + an L-amino acid

Reactions in KEGG:
  L-Ornithine + 2-Oxoglutarate <=> Delta1-Pyrroline-5-carboxylate + L-Glutamate + H2O (R00668)
  L-Ornithine + 2-Oxoglutarate <=> L-Glutamate 5-semialdehyde + L-Glutamate (R00667)
  L-Ornithine + 2-Oxo acid <=> L-Glutamate 5-semialdehyde + L-Amino acid (R01343)

Substrates:
  L-ornithine; 2-oxo carboxylate

Products:
  L-glutamate 5-semialdehyde; L-amino acid

Pathways:
  Arginine and proline metabolism (map00330)
  Metabolic pathways (map01100)
  Biosynthesis of secondary metabolites (map01110)

The enzyme described above: ornithine aminotransferase
EC 2.6.1.13
Class: Transferases > Transferring nitrogenous groups > Transaminases
Systematic name: L-ornithine:2-oxo-acid aminotransferase
Also called: ornithine delta-transaminase; L-ornithine:alpha-ketoglutarate delta-aminotransferase; OAT; L-ornithine 5-aminotransferase; L-ornithine aminotransferase; ornithine 5-aminotransferase; ornithine transaminase; ornithine-alpha-ketoglutarate aminotransferase; ornithine-2-oxoacid aminotransferase; ornithine-keto acid aminotransferase; ornithine-keto acid transaminase; ornithine-ketoglutarate aminotransferase; ornithine-oxo acid aminotransferase; ornithine:alpha-oxoglutarate transaminase; ornithine---oxo-acid transaminase

Comment:
  A pyridoxal-phosphate protein.

Orthologs:
  ornithine--oxo-acid transaminase (rocD, OAT, K00819): human OAT; budding yeast CAR2; Arabidopsis DELTA-OAT

History:
  EC 2.6.1.13 created 1961

References:
  FINCHAM JR. Ornithine transaminase in Neurospora and its relation to the biosynthesis of proline. Biochem J 53:313-20 (1953) PMID:13032071
  KATUNUMA N et al. STUDIES ON ORNITHINE-KETOACID TRANSAMINASE. I. PURIFICATION AND PROPERTIES. J Biochem 56:499-503 (1964) PMID:14244051
  MEISTER A. Enzymatic transamination reactions involving arginine and ornithine. J Biol Chem 206:587-96 (1954) PMID:13143017
  Peraino C et al. Chemical, physical, and morphological properties of ornithine Aminotransferase from rat liver. J Biol Chem 244:2241-9 (1969) PMID:5783831
  QUASTEL JH and WITTY R. Ornithine transaminase. Nature 167:556 (1951) PMID:14826840
  STRECKER HJ. PURIFICATION AND PROPERTIES OF RAT LIVER ORNITHINE DELTA-TRANSAMINASE. J Biol Chem 240:1225-30 (1965) PMID:14284729
